A KEGG ortholog group

## Functional classification
* KEGG Orthology (KO) > Brite Hierarchies > Protein families: metabolism > Protein kinases
* KEGG Orthology (KO) > Brite Hierarchies > Protein families: genetic information processing > Transcription machinery
* Enzymes > 2. Transferases > 2.7  Transferring phosphorus-containing groups > 2.7.11  Protein-serine/threonine kinases > 2.7.11.1  non-specific serine/threonine protein kinase
* Protein kinases > Serine/threonine kinases: Other > Bacterial family
* Transcription machinery > Prokaryotic type > Bacterial type > Other transcription-related factors > RNA polymerase-associated proteins

This ortholog is serine/threonine-protein kinase RsbT.
KEGG ortholog K17752
Symbol: rsbT
EC: 2.7.11.1

## Genes in model organisms
* Bacillus subtilis subsp. subtilis 168: rsbT

## Cross-references
* COG: COG2172
* GO: 0016989

## References
* Kang CM et al. Serine kinase activity of a Bacillus subtilis switch protein is required to transduce environmental stress signals but not to activate its target PP2C phosphatase. Mol Microbiol 30:189-96 (1998) PMID:9786195
